Organism: Chlorobaculum tepidum (strain ATCC 49652 / DSM 12025 / NBRC 103806 / TLS) (Chlorobium tepidum)

Sub-pathway: O-acetyl-L-homoserine from L-homoserine
Step 1 of 1: Homoserine O-acetyltransferase, gene metXA (CT0605), UniProt Q8KES7, EC 2.3.1.31
  L-homoserine + acetyl-CoA = O-acetyl-L-homoserine + CoA [RHEA:13701]
  Location: Cytoplasm
  Function: Transfers an acetyl group from acetyl-CoA to L-homoserine, forming acetyl-L-homoserine.
  Evidence for the pathway: by sequence model

Pathway: L-methionine biosynthesis via de novo pathway (amino-acid biosynthesis) in Chlorobaculum tepidum (strain ATCC 49652 / DSM 12025 / NBRC 103806 / TLS) (Chlorobium tepidum).
